# protein NDRG4
KEGG ortholog K27695
Symbol: NDRG4

## Genes in model organisms
- Homo sapiens (human): NDRG4
